A compound

## Properties
* Formula: C14H12O3
* Exact mass: 228.0786
* Mol weight: 228.24

The compound described above: 3,4-Dihydro-8,9-dihydroxy-1(2H)-anthracenone
KEGG compound C15196

## Cross-references
* PubChem: 17396193
* ChEBI: 79711
* NIKKAJI: J2.790.755E
